Response biomarkers of inhalation exposure to cigarette smoke in the mouse lung
Response biomarkers of inhalation exposure to cigarette smoke in the mouse lung. Shugo Suzuki, et al. J Toxicol Pathol. 2022 Jul;35(3):247-254. PMC9256000, F3

Pathway analysis with RNA expression changes in the lungs of smoke-exposed mice. Software-assisted identification of putative biological networks affected by smoke exposure, as revealed by IPA. Differentially-expressed RNA genes showing a +/− 1.5-fold change or greater were selected and entered into IPA software to illustrate potential interactions. Solid arrows represent known physical interactions, dotted arrows represent indirect interactions. Red- or green-colored shapes indicate up- or down-regulated genes in the lungs of smoke-exposed mice. IPA, Ingenuity Pathway Analysis.

Text mining of the figure suggests these Homo sapiens genes: CXCL17, IFNG, HAVCR2, CXCL9, CXCL16, CFB, TLR7, CD300LF, CCL22, IL1RN, CXCL13, IL1A, EBP
